N-end rule pathway II (prokaryotic)

Organisms with evidence: Vibrio vulnificus CMCP6
Source: MetaCyc
The source copy stores no step order; order and directions below are inferred from shared metabolites.

Identifier: PWY-7802
Pathway class: Metabolic Clusters; Protein Modification
Expected taxonomic range: Bacteria

Reaction steps:
1. an L-leucyl-[tRNALeu] + an N-terminal L-aspartyl-[protein] => a [protein] N-terminal L-leucyl-L-aspartate + a tRNALeu + H+ (EC 2.3.2.29; RXN-17899)
   enzyme: leucylD,E-transferase [Vibrio vulnificus], encoded by bpt (VV1_2124)
2. an L-leucyl-[tRNALeu] + an N-terminal L-glutamyl-[protein] => a [protein] N-terminal L-leucyl-L-glutamate + a tRNALeu + H+ (EC 2.3.2.29; RXN-17898)
   enzyme: leucylD,E-transferase [Vibrio vulnificus], encoded by bpt (VV1_2124)

Genes (1): bpt
